Organism: Rickettsia felis (strain ATCC VR-1525 / URRWXCal2) (Rickettsia azadi)

Member: Glycerol-3-phosphate dehydrogenase [NAD(P)+], gene gpsA (RF_0677), UniProt Q4ULP5, EC 1.1.1.94
  dihydroxyacetone phosphate + NADH + H(+) => sn-glycerol 3-phosphate + NAD(+) [RHEA:11092]
  dihydroxyacetone phosphate + NADPH + H(+) => sn-glycerol 3-phosphate + NADP(+) [RHEA:11096]
  Location: Cytoplasm
  Function: Catalyzes the reduction of the glycolytic intermediate dihydroxyacetone phosphate (DHAP) to sn-glycerol 3-phosphate (G3P), the key precursor for phospholipid synthesis.
  Evidence for the pathway: by sequence model

Pathway: glycerophospholipid metabolism (membrane lipid metabolism) in Rickettsia felis (strain ATCC VR-1525 / URRWXCal2) (Rickettsia azadi).
